Text mining of the figure suggests these Homo sapiens genes: MC4R, ARC, BDNF, PCSK1, POMC, LEPR, NPY, AGRP, GHSR

Caption: The leptin-melanocortin pathway. Leptin, released by adipocytes, acts via the LEPR, present on the surface of the ARC neurons, promoting POMC synthesis. POMC is cleaved by PCSK1, yielding α-MSH. α-MSH is released by the POMC axon terminals to activate MC4R-expressing neurons at the PVN, which inhibits food intake. On the other hand, leptin suppresses the AgRP/NPY synthesis. SIM1 contributes to the correct development of PVN and mediates melanocortin action. BDNF affects energy homeostasis by conveying an anorexigenic signal and is thought to act by binding and activating TRKB/NTRK2. GLP-1 is released by the gastrointestinal tract and binds to hypothalamic GLP-1R to potentially stimulate POMC-expressing neurons and inhibit AgRP/NPY-expressing neurons to control food intake. GHRL promotes food intake by activating GHSR in the AgRP/NPY-expressing neurons. UCP2, expressed in the POMC and AgRP/NPY neurons, modulates neuronal function. (↓) downregulation; (↑) upregulation; (+) promotion; (−) inhibition
Paper: Genetic variability in the leptin-melanocortin pathway and its role in weight loss. Mariana Santos-Pereira, et al. Mol Metab. 2026 Jun;108(NA). PMC13196459, F1
Pathway figure: Leptin-melanocortin pathway
